# AGBL4
Organism: Homo sapiens
Identifier: Q5VU57
Protein name: Cytosolic carboxypeptidase 6

Regulation collected from pathway and interaction resources:
AR (Androgen receptor) regulates transcription of AGBL4 [HTRIdb; PMID 20610535]

Intercellular roles and location: intracellular